Pathway figure: Enzalutamide metabolism
Paper: Pharmacokinetic Aspects of the Two Novel Oral Drugs Used for Metastatic Castration-Resistant Prostate Cancer: Abiraterone Acetate and Enzalutamide. Guillemette E. Benoist, et al. Clin Pharmacokinet. 2016;55(11):1369-1380. PMC5069300, F2

Caption: Enzalutamide metabolism. The proposed pathway to form N-desmethyl enzalutamide is via M6 and M1 through CYP2C8 and CYP3A4 metabolism. N-desmethyl enzalutamide is metabolized by carboxylesterase 1 to the carboxyl metabolite; no CYP enzymes involvement in further metabolism were identified. CYP cytochrome P450
